Curated chemical-gene interactions, Comparative Toxicogenomics Database
Organism: Homo sapiens

Interactions in context:
- the compound inhibits the reaction [Cadmium results in increased expression of and results in increased activity of CTNNB1 protein] (PMID 22884995)
- the compound inhibits the reaction [2-tert-butylhydroquinone results in increased expression of CYP1A1 mRNA] (PMID 25174530)
- the compound inhibits the reaction [MACC1 protein results in increased expression of S100A4 protein] (PMID 36008464)

Effects on cell and tissue processes:
- the compound promotes the reaction [Temozolomide results in increased apoptotic process], in Brain, Cell Line, Tumor (PMID 31758290)
- the compound inhibits the reaction [Cadmium results in increased cell migration], in Bronchi, Epithelial Cells, Cell Line (PMID 22884995)
- the compound promotes the reaction [Temozolomide results in decreased cellular metabolic process], in Brain, Cell Line, Tumor (PMID 31758290)

Compound: FH535 (MeSH C575430)
